Glycine, serine and threonine metabolism and Glycolysis / Gluconeogenesis and Methane metabolism in Kluyveromyces lactis NRRL Y-1140
Subsystem of OptFlux repository model iOD907, a genome-scale metabolic model of Kluyveromyces lactis NRRL Y-1140. It holds 1 reaction and 4 genes.

1. R01518 C3 (2-Phospho-D-glycerate<=>3-Phospho-D-glycerate), EC 5.4.2.1
   C00631 2-Phospho-D-glycerate <=> C00197 3-Phospho-D-glycerate  (cytoplasmic)
   Genes: DET1_KLULA_KLLA0F18810g or GPM1_KLULA_KLLA0E11859g or GPM3_KLULA_KLLA0C04081g or YOR283W_KLULA_KLLA0C06908g

Genes: DET1_KLULA_KLLA0F18810g, GPM1_KLULA_KLLA0E11859g, GPM3_KLULA_KLLA0C04081g, YOR283W_KLULA_KLLA0C06908g